MNXR205460: reaction in the MetaNetX namespace

Reaction: (S)-carnitine [side 1] + Hexacosanoyl Carnitine [side 2] = (S)-carnitine [side 2] + Hexacosanoyl Carnitine [side 1]
Mass and charge balanced. Transport between compartments.

The same reaction in each source database:
- VMH HMR_2916: L-Carnitine [cytosol] + hexacosanoyl carnitine [endoplasmic reticulum] => L-Carnitine [endoplasmic reticulum] + hexacosanoyl carnitine [cytosol]
